Atrazine degradation in Rhizobium johnstonii (strain DSM 114642 / LMG 32736 / 3841) (Rhizobium leguminosarum bv. viciae)

Class: Xenobiotic degradation

Sub-pathway: biuret from cyanurate
Step 1 of 1: Cyanuric acid amidohydrolase, gene pRL100353, UniProt Q1M7F3, EC 3.5.2.15
  cyanurate + H2O = 1-carboxybiuret + H(+) [RHEA:70363] PMID:22730121
  Regulation: Inhibited by barbituric acid.
  Evidence for the pathway: by sequence model
